hsa-miR-769-5p
Rattus norvegicus, miRTarBase

Content: experimentally tested microRNA to target interactions; genes are those of the organism named

Repressed targets with strong evidence (1):
- Tgfbr1 (transforming growth factor, beta receptor 1): Luciferase reporter assay, Western blotting, Microarray, qRT-PCR, Flow cytometry; PMID 33329055
